Proposed signaling pathway of this study
Ultraviolet (UV) and Hydrogen Peroxide Activate Ceramide-ER Stress-AMPK Signaling Axis to Promote Retinal Pigment Epithelium (RPE) Cell Apoptosis. Jin Yao, et al. Int J Mol Sci. 2013 May;14(5):10355-10368. PMC3676843, Figure 6

The proposed signaling pathway of this study. In RPE cells, UV radiation induces ROS production to induce an early ceramide production. Increased ceramide activates ER stress, which serves as an upstream signaling for AMPK activation. AMPK activation appears to be pro-apoptotic in this system. Suppression of this signaling axis by ceramide synthase inhibitor fumonisin B1, ER stress inhibitor salubrinal or by AMPK inhibitor compound C inhibits UV or H2O2-induced RPE cell death, while C6 ceramide and AMPK activator AICAR mimicked UV/H2O2’s effect. The role of MAPK activation in UV or H2O2-induced RPE cell death needs further investigation; also, the mechanism link between these pathways warrants more studies.

Automatic matches of the figure's words to Homo sapiens gene names (unchecked): MAPK9, MAPK10, MAPK14, MAPK11, MAPK3, MAPK13, MAPK12, PRKAG1, MAPK1, MAPK8, PRKAB1, PRKAB2, PRKAG2, PRKAA1, PRKAG3, C6, PRKAA2
